Vindesine
Homo sapiens, Comparative Toxicogenomics Database, MeSH D014751

Vindesine results in decreased expression of mRNA:
- BAX (PMID 19757172)

Vindesine results in increased expression of mRNA:
- BCL2 (PMID 19757172)

Interactions in context:
- Tamoxifen promotes the reaction [Vindesine results in decreased expression of BAX mRNA] (PMID 19757172)
- Tamoxifen promotes the reaction [Vindesine results in increased expression of BCL2 mRNA] (PMID 19757172)

Effects on cell and tissue processes:
- Vindesine results in decreased cell population proliferation, in Skin, Tumor Cells, Cultured (PMID 12213288)
